4-bromophenacyl bromide
Homo sapiens, Comparative Toxicogenomics Database, MeSH C006821

4-bromophenacyl bromide results in decreased expression of protein:
- IL4, IL5 (PMID 15454121)

4-bromophenacyl bromide results in increased expression of protein:
- IFNG (PMID 15454121)
